Automatic matches of the figure's words to Homo sapiens gene names (unchecked): IGF2BP1, FTO, SOCS1, ASB2, MYC, RARA, CEBPA, ALKBH5, MGMT

Caption: FTO, ALKBH5 and pseudouridine synthase partial inhibitors and their inhibitory pathways are introduced. O6‐methylguanine‐DNA‐methyltransferase (MGMT) is a DNA repair protein. ASB2 is an ankyrin repeat containing SOCS box 2, and retinoic acid receptor alpha (RARA) is a retinoic acid receptor, both of which are related to protein stability. CEBPA is the transcription factor CCAAT enhancer‐binding protein α, and MYC is expressed by a class of nuclear protein oncogenes. Both are related to differentiation and proliferation. These inhibitors inhibit cancer progression by regulating related pathways
Paper: RNA methylation‐related inhibitors: Biological basis and therapeutic potential for cancer therapy. Huanxiang Chen, et al. Clin Transl Med. 2024 Apr;14(4). PMC10993167, F6
Pathway figure: FTO, ALKBH5 and pseudouridine synthase partial inhibitors and their inhibitory pathways are introduced
